L-proline degradation into L-glutamate in Staphylococcus aureus (strain NCTC 8325 / PS 47)

Class: Amino-acid degradation

Sub-pathway: L-glutamate from L-proline
Step 2 of 2: 1-pyrroline-5-carboxylate dehydrogenase, gene rocA (SAOUHSC_02869), UniProt Q2FV67, EC 1.2.1.88
  L-glutamate 5-semialdehyde + NAD(+) + H2O = L-glutamate + NADH + 2 H(+) [RHEA:30235] PMID:37381655
  Regulation: Inhibited by glyoxylate and by celastrol, a natural product extracted from the roots of T.wilfordii.
  Evidence for the pathway: experimental (PMID:37381655)
